AKT
Type: protein family
Organism: Homo sapiens
Identifier: SIGNOR-PF24
Members: AKT1, AKT2, AKT3

Targets:
AKT (protein family) up-regulates the activity of CTNNB1 (indirect). PMID 16293724
AKT (protein family) up-regulates MEF2D (indirect). PMID 10896679
AKT (protein family) up-regulates MTOR (indirect). PMID 12782654
AKT (protein family) up-regulates PDAC-associated neural remodeling (PANR) (phenotype) (indirect). PMID 29269518
AKT (protein family) up-regulates PRKACA (indirect). PMID 16537363
AKT (protein family) up-regulates Proliferation (phenotype) (indirect). PMID 24743741, PMID 16982699
AKT (protein family) up-regulates SLC2A4 (indirect). PMID 9415393, PMID 8940145
AKT (protein family) up-regulates Survival (phenotype) (indirect). PMID 16288293, PMID 15526160
AKT (protein family) down-regulates Apoptosis (phenotype) (indirect). PMID 14663477
AKT (protein family) down-regulates FAS (indirect). PMID 15004527
AKT (protein family) represses the expression of INSIG2 (indirect). PMID 21723501
AKT (protein family) down-regulates the activity of INSIG2 (indirect). PMID 21723501
AKT (protein family) down-regulates the activity of MAPK14 (indirect). PMID 12697749
AKT (protein family) up-regulates HK1 by binding. PMID 16892082
AKT (protein family) down-regulates the activity of CDKN1A by binding. PMID 16982699
AKT (protein family) down-regulates CDKN1B by binding. PMID 23400686
AKT (protein family) down-regulates PHB2 by binding. PMID 15173318
AKT (protein family) down-regulates SMAD3 by binding. PMID 15048128
AKT (protein family) stabilizes ACOT4 by phosphorylation at Ser392. PMID 33148467
AKT (protein family) up-regulates AGAP2 by phosphorylation at Ser985. PMID 19176382
AKT (protein family) up-regulates ALYREF by phosphorylation at Thr219. PMID 18562279
AKT (protein family) up-regulates the activity of ARHGAP22 by phosphorylation at Ser16. PMID 21969604
AKT (protein family) up-regulates the activity of ATG4B by phosphorylation at Ser34. PMID 29165041
AKT (protein family) stabilizes ATXN1 by phosphorylation at Ser775. PMID 12757707
AKT (protein family) stabilizes BEX1 by phosphorylation at Ser102. PMID 16498402
AKT (protein family) up-regulates the activity of BMI1 by phosphorylation at Ser316. PMID 22505453
AKT (protein family) up-regulates BRCA1 by phosphorylation at Thr509, Ser694. PMID 17428466, PMID 20085797
AKT (protein family) up-regulates the activity of CCNF by phosphorylation at Thr31, Ser577. PMID 28954236
AKT (protein family) up-regulates CDK2 by phosphorylation at Thr39. PMID 18354084
AKT (protein family) stabilizes CDKN1A by phosphorylation at Thr145. PMID 16982699
AKT (protein family) up-regulates the activity of CELF1 by phosphorylation at Ser28. PMID 18570922
AKT (protein family) up-regulates CHUK by phosphorylation at Thr23; target in IKK-complex. PMID 19609947
AKT (protein family) up-regulates CLK2 by phosphorylation at Thr127, Ser34. PMID 20682768
AKT (protein family) up-regulates COPS6 by phosphorylation at Ser60. PMID 23095642
AKT (protein family) up-regulates the activity of CREB1 by phosphorylation at Ser119. PMID 9829964
AKT (protein family) up-regulates CTNNB1 by phosphorylation at Ser552. PMID 17287208
AKT (protein family) up-regulates DLX5 by phosphorylation. PMID 22298955, PMID 21619873
AKT (protein family) up-regulates DNMT1 by phosphorylation at Ser143. PMID 21151116
AKT (protein family) up-regulates the activity of DOCK6 by phosphorylation at Ser1194. PMID 23462102
AKT (protein family) up-regulates EIF4B by phosphorylation at Ser422. PMID 18836482
AKT (protein family) up-regulates the activity of ELK1 by phosphorylation. PMID 22085529
AKT (protein family) up-regulates EP300 by phosphorylation at Ser1834; target in P300/PCAF. PMID 16926151, PMID 17964260
AKT (protein family) up-regulates ESR1 by phosphorylation at Ser167, Ser106, Ser118, Ser104. PMID 11108261
AKT (protein family) up-regulates EZR by phosphorylation at Thr567. PMID 15531580
AKT (protein family) stabilizes FLNC by phosphorylation at Ser2233. PMID 32444788
AKT (protein family) up-regulates the activity of GABRB2 by phosphorylation at Ser472. PMID 12818177
AKT (protein family) up-regulates GATA1 by phosphorylation at Ser310. PMID 16107690
AKT (protein family) up-regulates the activity of GRIN2C by phosphorylation at Ser1081. PMID 19477150
AKT (protein family) up-regulates the activity of HJURP by phosphorylation at Ser486. PMID 17256767
AKT (protein family) up-regulates the activity of HK2 by phosphorylation at Thr473. PMID 31435020, PMID 25323588
AKT (protein family) up-regulates the activity of Hexokinase (protein family) by phosphorylation. PMID 25323588
AKT (protein family) up-regulates IKK-complex (complex) by phosphorylation. PMID 19609947
AKT (protein family) up-regulates the activity of ILF3 by phosphorylation at Ser647. PMID 20870937
AKT (protein family) up-regulates the activity of KLHL3 by phosphorylation at Ser433. PMID 26435498
AKT (protein family) up-regulates the activity of LARP6 by phosphorylation at Ser451. PMID 26932461
AKT (protein family) up-regulates the activity of MAP3K8 by phosphorylation at Ser413, Ser400. PMID 12138205
AKT (protein family) up-regulates the activity of MDM2 by phosphorylation at Ser188, Ser186, Ser166. PMID 15169778, PMID 11504915
AKT (protein family) up-regulates the activity of MDM4 by phosphorylation at Ser367. PMID 18356162
AKT (protein family) up-regulates MST1R by phosphorylation at Ser1394. PMID 14505491
AKT (protein family) up-regulates NCF1 by phosphorylation at Ser328, Ser304. PMID 10559253
AKT (protein family) up-regulates NOS3 by phosphorylation at Ser1177. PMID 11729179
AKT (protein family) up-regulates the activity of NOS3 by phosphorylation at Ser615. PMID 24379783
AKT (protein family) up-regulates NUAK1 by phosphorylation at Ser600. PMID 12409306
AKT (protein family) up-regulates the activity of PDE3B by phosphorylation at Ser318, Ser295. PMID 10454575
AKT (protein family) up-regulates PDE3B by phosphorylation at Ser295. PMID 10454575
AKT (protein family) up-regulates the activity of PEA15 by phosphorylation at Ser116. PMID 12808093
AKT (protein family) up-regulates the activity of PFKFB2 by phosphorylation at Ser466, Ser483. PMID 10521487, PMID 12853467, PMID 23457334
AKT (protein family) up-regulates PFKFB3 by phosphorylation at Ser461. PMID 15896703
AKT (protein family) up-regulates the activity of PIK3R6 by phosphorylation at Thr607. PMID 25753393
AKT (protein family) up-regulates PIKFYVE by phosphorylation at Ser307. PMID 15546921
AKT (protein family) stabilizes POU5F1 by phosphorylation at Thr235. PMID 23041284
AKT (protein family) up-regulates the activity of PRPH by phosphorylation at Ser59. PMID 17569669
AKT (protein family) up-regulates the quantity of RANBP3 by phosphorylation at Ser57. PMID 18280241
AKT (protein family) up-regulates the activity of RGCC by phosphorylation at Ser45, Ser47. PMID 19162005
AKT (protein family) up-regulates the activity of RPS3 by phosphorylation at Thr70. PMID 20605787
AKT (protein family) up-regulates the activity of S1PR1 by phosphorylation at Thr236. PMID 11583630
AKT (protein family) up-regulates the activity of SH2B2 by phosphorylation at Ser598. PMID 16141217
AKT (protein family) up-regulates SP7 by phosphorylation. PMID 21777568
AKT (protein family) up-regulates SRPK2 by phosphorylation at Thr492. PMID 19592491
AKT (protein family) stabilizes TBC1D7 by phosphorylation at Ser124. PMID 30143532
AKT (protein family) up-regulates the activity of TBX3 by phosphorylation at Ser719. PMID 25595898
AKT (protein family) up-regulates TERT by phosphorylation at Ser227, Ser824. PMID 10224060
AKT (protein family) up-regulates the activity of TKT by phosphorylation at Thr382. PMID 24981175
AKT (protein family) up-regulates TP53RK by phosphorylation at Ser250. PMID 17712528
AKT (protein family) up-regulates TTC3 by phosphorylation at Ser378. PMID 20059950
AKT (protein family) up-regulates TWIST1 by phosphorylation at Ser42. PMID 20400976
AKT (protein family) up-regulates the activity of USP14 by phosphorylation at Ser432. PMID 26523394
AKT (protein family) up-regulates VCP by phosphorylation at Ser352, Ser748, Ser746. PMID 16551632
AKT (protein family) stabilizes VIM by phosphorylation at Ser39. PMID 20856200
AKT (protein family) up-regulates WNK1 by phosphorylation at Thr60. PMID 16081417
AKT (protein family) stabilizes XIAP by phosphorylation at Ser87. PMID 14645242
AKT (protein family) up-regulates YBX1 by phosphorylation at Ser102. PMID 19036157
AKT (protein family) up-regulates the activity of ZNF322 by phosphorylation at Thr150, Ser224, Thr234, Thr262. PMID 31399647
AKT (protein family) up-regulates the activity of mTORC1 (complex) by phosphorylation. PMID 19593385, PMID 20138985
AKT (protein family) down-regulates the activity of ADAR by phosphorylation at Thr1033. PMID 31095429
AKT (protein family) down-regulates the activity of ADARB1 by phosphorylation at Thr553. PMID 31095429
AKT (protein family) down-regulates ADRB2 by phosphorylation at Ser345, Ser346. PMID 11809767
AKT (protein family) down-regulates the activity of AKT1S1 by phosphorylation at Thr246. PMID 12524439
AKT (protein family) down-regulates the activity of AR by phosphorylation at Ser792. PMID 11404460
AKT (protein family) down-regulates AR by phosphorylation at Ser215. PMID 17470458
AKT (protein family) down-regulates the activity of BAD by phosphorylation at Ser99, Ser75, Ser118. PMID 9346240, PMID 9381178
AKT (protein family) down-regulates the activity of BAX by phosphorylation at Ser184. PMID 14766748
AKT (protein family) down-regulates the activity of BCL2L11 by phosphorylation at Ser87. PMID 16282323
AKT (protein family) down-regulates BRAF by phosphorylation at Ser428, Thr440, Ser364. PMID 10869359
AKT (protein family) down-regulates the activity of CASP9 by phosphorylation at Ser196. PMID 10529400, PMID 9812896
AKT (protein family) down-regulates CDCA7 by phosphorylation at Thr163. PMID 23166294
AKT (protein family) down-regulates the activity of CDKN1B by phosphorylation at Thr198, Thr157. PMID 12042314, PMID 18570873
AKT (protein family) down-regulates CDKN1C by phosphorylation at Ser282, Thr310. PMID 23421998
AKT (protein family) down-regulates the quantity of CFLAR by phosphorylation at Ser273. PMID 19339247
AKT (protein family) down-regulates CHEK1 by phosphorylation at Ser280. PMID 15107605
AKT (protein family) down-regulates the activity of EDC3 by phosphorylation at Ser161. PMID 20051463
AKT (protein family) down-regulates the activity of EZH2 by phosphorylation at Ser21. PMID 16224021
AKT (protein family) down-regulates the activity of FOXA2 by phosphorylation at Thr156. PMID 14500912
AKT (protein family) down-regulates FOXA2 by phosphorylation. PMID 14500912
AKT (protein family) down-regulates FOXO (protein family) by phosphorylation at Thr32, Ser262, Ser256, Thr24, Ser319, Ser197. PMID 16272144, PMID 18394876, PMID 10377430, PMID 21620960, PMID 11237865, PMID 21798082
AKT (protein family) down-regulates the activity of FOXO (protein family) by phosphorylation at Ser197, Thr32, Ser253, Ser315, Ser262. PMID 10217147, PMID 19188143, PMID 18423396
AKT (protein family) destabilizes FOXO (protein family) by phosphorylation at Ser253, Thr32, Ser315. PMID 19951971, PMID 21440011
AKT (protein family) down-regulates the activity of FOXO1 by phosphorylation at Thr24, Ser319, Ser256. PMID 21440011, PMID 21798082, PMID 18423396, PMID 10377430, PMID 11237865, PMID 30519351
AKT (protein family) down-regulates the activity of FOXO3 by phosphorylation at Ser253, Thr32, Ser315. PMID 19188143, PMID 14981546
AKT (protein family) destabilizes FOXO3 by phosphorylation at Ser315, Ser253, Thr32. PMID 19951971
AKT (protein family) down-regulates the activity of FOXO4 by phosphorylation at Ser197, Ser262. PMID 10217147
AKT (protein family) down-regulates FOXO4 by phosphorylation at Ser262, Thr32, Ser197. PMID 16272144, PMID 21620960
AKT (protein family) down-regulates FOXO6 by phosphorylation. PMID 18394876
AKT (protein family) down-regulates GAB2 by phosphorylation at Ser159. PMID 11782427
AKT (protein family) down-regulates the activity of GATA2 by phosphorylation at Ser401. PMID 15837948
AKT (protein family) down-regulates GSK3A by phosphorylation at Ser21. PMID 11035810
AKT (protein family) down-regulates the activity of GSK3B by phosphorylation at Ser9. PMID 16293724, PMID 23552696, PMID 9373175
AKT (protein family) down-regulates GSK3B by phosphorylation. PMID 28712664
AKT (protein family) down-regulates the activity of GSK3B/Axin/APC (complex) by phosphorylation. PMID 16293724
AKT (protein family) down-regulates the activity of H3-3A by phosphorylation at Ser11. PMID 12588998
AKT (protein family) down-regulates HNRNPA1 by phosphorylation at Ser199. PMID 18562319
AKT (protein family) down-regulates HSPB1 by phosphorylation at Ser82. PMID 19593530
AKT (protein family) down-regulates HTRA2 by phosphorylation at Ser212. PMID 17311912
AKT (protein family) down-regulates the activity of IRAK1 by phosphorylation at Thr100. PMID 11976320
AKT (protein family) down-regulates the activity of ITGB3 by phosphorylation at Thr779. PMID 10896934
AKT (protein family) down-regulates the activity of KHSRP by phosphorylation at Ser193. PMID 17177604
AKT (protein family) down-regulates MAP2K4 by phosphorylation at Ser80. PMID 11707464
AKT (protein family) down-regulates the activity of MAP2K4 by phosphorylation at Ser80. PMID 11707464
AKT (protein family) down-regulates MAP3K11 by phosphorylation at Ser674. PMID 12458207
AKT (protein family) down-regulates the activity of MAP3K5 by phosphorylation at Ser83. PMID 11154276
AKT (protein family) down-regulates METTL1 by phosphorylation at Ser27. PMID 3627513
AKT (protein family) down-regulates MXD1 by phosphorylation at Ser145. PMID 19526459
AKT (protein family) down-regulates NCOR1 by phosphorylation at Ser1450. PMID 23940660
AKT (protein family) down-regulates NR3C1 by phosphorylation at Ser134. PMID 24291004
AKT (protein family) down-regulates the activity of NR4A1 by phosphorylation at Ser351. PMID 11274386
AKT (protein family) down-regulates PDCD4 by phosphorylation at Ser457, Ser67. PMID 16357133, PMID 18296647, PMID 17053147
AKT (protein family) down-regulates PHF20 by phosphorylation at Ser291. PMID 22334668
AKT (protein family) down-regulates the activity of PLN by phosphorylation at Thr17. PMID 19696029
AKT (protein family) down-regulates the activity of PPARGC1A by phosphorylation at Ser571. PMID 17554339
AKT (protein family) down-regulates the activity of PRKAA1 by phosphorylation. PMID 16340011
AKT (protein family) down-regulates the activity of PTPN1 by phosphorylation at Ser50. PMID 11579209
AKT (protein family) down-regulates the activity of RAC1 by phosphorylation at Ser71. PMID 10617634
AKT (protein family) down-regulates RAF1 by phosphorylation at Ser259. PMID 16854453, PMID 10576741, PMID 14967450
AKT (protein family) down-regulates RARA by phosphorylation at Ser96. PMID 16417524
AKT (protein family) down-regulates the quantity of RNF11 by phosphorylation at Thr135. PMID 16123141
AKT (protein family) down-regulates SH3RF1 by phosphorylation at Ser304. PMID 17535800
AKT (protein family) down-regulates the activity of SIK1 by phosphorylation at Ser435. PMID 36806887
AKT (protein family) down-regulates SKI by phosphorylation at Thr458. PMID 19875456
AKT (protein family) down-regulates STK3 by phosphorylation at Thr117, Thr384. PMID 20231902, PMID 20086174
AKT (protein family) down-regulates STK3/4 (protein family) by phosphorylation. PMID 20086174
AKT (protein family) down-regulates STK4 by phosphorylation at Thr120, Thr387. PMID 19940129, PMID 23431053
AKT (protein family) down-regulates TAL1 by phosphorylation at Thr90. PMID 15930267
AKT (protein family) down-regulates TBC1D4 by phosphorylation. PMID 12637568
AKT (protein family) down-regulates the activity of TSC (complex) by phosphorylation. PMID 19593385
AKT (protein family) down-regulates the activity of TSC2 by phosphorylation at Ser939, Thr1462. PMID 12150915
AKT (protein family) down-regulates YAP1 by phosphorylation at Ser127. PMID 12535517
AKT (protein family) down-regulates ZFP36L1 by phosphorylation at Ser92. PMID 15538381
AKT (protein family) down-regulates ZYX by phosphorylation at Ser142. PMID 17572661
AKT (protein family) acts, with unknown effect, on ACAP1 by phosphorylation at Ser554. PMID 16256741
AKT (protein family) acts, with unknown effect, on ACLY by phosphorylation at Ser455. PMID 12107176
AKT (protein family) acts, with unknown effect, on ARFIP2 by phosphorylation at Ser260. PMID 15809304
AKT (protein family) acts, with unknown effect, on CARHSP1 by phosphorylation at Ser52. PMID 15910284
AKT (protein family) acts, with unknown effect, on CCDC88A by phosphorylation at Ser1417. PMID 16139227
AKT (protein family) acts, with unknown effect, on CCT2 by phosphorylation at Ser260. PMID 19332537
AKT (protein family) acts, with unknown effect, on DLC1 by phosphorylation at Ser766. PMID 16338927
AKT (protein family) acts, with unknown effect, on FANCA by phosphorylation at Ser1149. PMID 11855836
AKT (protein family) acts, with unknown effect, on HMOX1 by phosphorylation at Ser188. PMID 15581622
AKT (protein family) acts, with unknown effect, on HTT by phosphorylation at Ser419. PMID 12062094
AKT (protein family) acts, with unknown effect, on Histone H3 (protein family) by phosphorylation. PMID 12588998
AKT (protein family) acts, with unknown effect, on LTB4R2 by phosphorylation at Thr324. PMID 22044535
AKT (protein family) acts, with unknown effect, on MTOR by phosphorylation at Thr2446, Ser2448. PMID 10910062
AKT (protein family) acts, with unknown effect, on NIBAN1 by phosphorylation at Ser602. PMID 22510990
AKT (protein family) acts, with unknown effect, on PALLD by phosphorylation at Ser1118. PMID 20471940
AKT (protein family) acts, with unknown effect, on PFKFB2 by phosphorylation at Ser466, Ser483. PMID 12853467
AKT (protein family) acts, with unknown effect, on RANBP3 by phosphorylation at Ser126. PMID 18280241
AKT (protein family) acts, with unknown effect, on SH2B2 by phosphorylation at Ser598. PMID 16141217
AKT (protein family) acts, with unknown effect, on TBC1D4 by phosphorylation at Thr642, Ser588. PMID 16880201, PMID 11994271
AKT (protein family) acts, with unknown effect, on YWHAZ by phosphorylation at Ser58. PMID 11956222
AKT (protein family) down-regulates FOXO (protein family) by relocalization. PMID 18423396
AKT (protein family) down-regulates FOXO1 by relocalization. PMID 18423396
AKT (protein family) increases the expression of SLC2A1 by transcriptional regulation (indirect). PMID 8940145